dio3b (ZFIN:ZDB-GENE-070705-53)
Organism: Danio rerio
Type: Gene Ontology causal activity model

Annotated activities:
- dio3b acts causally upstream of or within swim bladder development [mutant phenotype: PMID 24467742]
- dio3b acts causally upstream of or within swimming behavior [mutant phenotype: PMID 24467742]
- dio3b acts causally upstream of or within chordate embryonic development [mutant phenotype: PMID 23603432]
- dio3b acts causally upstream of or within liver development [mutant phenotype: PMID 24467742]
- dio3b acts causally upstream of or within regulation of neural retina development [mutant phenotype: PMID 26802877]
- dio3b acts causally upstream of or within pharyngeal system development [mutant phenotype: PMID 23165295]
- dio3b has thyroxine 5-deiodinase activity [direct assay: PMID 25004091]